Solute carrier family 37
Organism: Homo sapiens
Source: HGNC, mainclass

Members (4):
SLC37A1, SLC37A2, SLC37A3, SLC37A4